Curated chemical-gene interactions, Comparative Toxicogenomics Database
Organism: Homo sapiens

Interactions in context:
- the compound binds to and results in decreased activity of EPHX2 protein (PMID 30472438)

Compound: 1-(1-acetyl-piperidine-4-yl)-3-adamantan-1-yl-urea (MeSH C557705)
